# musculin (activated B-cell factor-1)
KEGG ortholog K09072
Symbol: MSC

## Functional classification
- KEGG Orthology (KO) > Brite Hierarchies > Protein families: genetic information processing > Transcription factors
- Transcription factors > Eukaryotic type > Basic helix-loop-helix (bHLH) > Tal/Twist/Atonal/Hen, Mesodermal Twist-like factors

## Genes in model organisms
- Homo sapiens (human): MSC
- Mus musculus (house mouse): Msc
- Rattus norvegicus (rat): Msc
